Relations of Homo sapiens MIR4734 in Comparative Toxicogenomics Database, through Pathway Commons

MIR4734 is affected by S-(1,2-dichlorovinyl)-L-cysteine [PMID 35811015]; cyclosporin A [PMID 27989131]; lipopolysaccharide [PMID 35811015].